1,5-Anhydro-D-fructose (Fungal): biotransformation pathway (enviPath, EAWAG-BBD)

1,5-Anhydro-D-fructose is a breakdown product of starch and glycogen catabolism in bacteria and fungi. Its metabolism in bacteria is shown in the Starch Oligomer Pathway. In white rot fungus and morels, the bifunctional enzyme aldos-2-ulose dehydratase catalyzes the transformation of 1,5-anhydro-D-fructose to ascopyrone M and then to microthecin ([http://www.ncbi.nlm.nih.gov/pubmed/15110094|Yu et al., 2004]). In Peziza echinospora, the 1,5-anhydro-D-fructose intermediate is converted to ascopyrone M and then to 5-epipentenomycin. Ascopyrone M, ascopyrone P, and ascopyrone T are keto-enol tautomers. Ascopyrone T can be nonenzymatically dihydrated to ascopyrone T1 or enzymatically reduced to 2(S)-dihydroascopyrone T (Deffieux G, Vercauteren J, Baute M-A, Neveu A, Baute R, Phytochemistry, 36: 849-852, 1994).

Transformation steps:
1. 1,5-Anhydro-D-fructose (C([C@@H]1[C@H]([C@@H](C(=O)CO1)O)O)O) => Ascopyrone M (C1=C(C(=O)CO[C@@H]1CO)O)
2. 1,5-Anhydro-D-fructose (C([C@@H]1[C@H]([C@@H](C(=O)CO1)O)O)O) => Ascopyrone M (C1=C(C(=O)CO[C@@H]1CO)O)
3. Ascopyrone M (C1=C(C(=O)CO[C@@H]1CO)O) => Microthecin (C1=CC(=O)C(CO)(O)OC1)
4. Ascopyrone M (C1=C(C(=O)CO[C@@H]1CO)O) => 5-Epipentenomycin I (C1=CC(=O)[C@@](CO)([C@H]1O)O)
5. Ascopyrone M (C1=C(C(=O)CO[C@@H]1CO)O) => Ascopyrone P (C1[C@@H](CO)OC=C(C1=O)O)
6. Ascopyrone P (C1[C@@H](CO)OC=C(C1=O)O) => Ascopyrone T (C1[C@@H](CO)OCC(=O)C1=O)
7. Ascopyrone T (C1[C@@H](CO)OCC(=O)C1=O) => 2(S)-Dihydroascopyrone T (C1[C@@H](CO)OC[C@@H](C1=O)O)
8. Ascopyrone T (C1[C@@H](CO)OCC(=O)C1=O) => Ascopyrone T1 (C1[C@@H](CO)OCC(C1(O)O)(O)O)